EC 1.4.3.2: L-amino-acid oxidase (BRENDA) (part 5 of 9)

Ko, K.C.; Wang, B.; Tai, P.C.; Derby, C.D. Identification of potent bactericidal compounds produced by escapin, an L-amino acid oxidase in the ink of the sea hare Aplysia californica (2008), Antimicrob. Agents Chemother., 52, 4455-4462.
Organisms: Aplysia californica
Protein: Q6IWZ0 (sea hare, strain Cooper 1863 collected in California)
Natural substrates and products: L-Lys + H2O + O2 -> 6-amino-2-oxohexanoic acid + NH3 + H2O2 (the ink of sea hares contains escapin, an L-amino acid oxidase that metabolizes L-lysine, thereby producing a mixture that kills microbes and deters attacking predators. This secretion contains H2O2, ammonia, and an equilibrium mixture of socalled escapin intermediate product, EIP-K, that includes 6-amino-2-oxohexanoic acid and several other molecules. Components of the equilibrium mixture react nonenzymatically with H2O2 to form escapin end product, i.e. EEP-K, which contains 2-aminovaleric acid and 2-valerolactam. The proportions of the components in this equilibrium mixture change with pH, and this is biologically important because the secretion has pH 5 when released but becomes pH 8 when fully diluted in seawater, overview); bactericidal activity of the sea hare secretion against Escherichia coli, Vibrio harveyi, Staphylococcus aureus, and Pseudomonas aeruginosa
Substrates and products: L-Lys + H2O + O2 -> 6-amino-2-oxohexanoic acid + NH3 + H2O2
Localisation: extracellular (defensive ink)
Source tissue: ink
pH optimum: 7 (bactericidal assay at)
Temperature optimum: 37 °C (bactericidal assay at)
Names used: escapin; L-AAO

Rodrigues, R.S.; da Silva, J.F.; Boldrini Franca, J.; Fonseca, F.P.; Otaviano, A.R.; Henrique Silva, F.; Hamaguchi, A.; Magro, A.J.; Braz, A.S.; dos Santos, J.I.; Homsi-Brandeburgo, M.I.; Fontes, M.R.; Fuly, A.L.; Soares, A.M.; Rodrigues, V.M. Structural and functional properties of Bp-LAAO, a new L-amino acid oxidase isolated from Bothrops pauloensis snake venom (2009), Biochimie, 91, 490-501.
Organisms: Bothrops pauloensis
Protein: B5AR80
Natural substrates and products: LAAO shows leishmanicidal, antitumoral and bactericidal activities dose dependently, overview. LAAO induces platelet aggregation in platelet-rich plasma which is inhibited by catalase
Substrates and products: L-Ala + H2O + O2 -> 2-oxopropanoic acid + NH3 + H2O2; L-Arg + H2O + O2 -> 2-oxo-5-guanidinovaleric acid + NH3 + H2O2; L-Glu + H2O + O2 -> 2-oxoglutarate + NH3 + H2O2; L-His + H2O + O2 -> 3-(1H-imidazol-4-yl)-2-oxopropionic acid + NH3 + H2O2; L-Ile + H2O + O2 -> 3-methyl-2-oxopentanoate + NH3 + H2O2; L-Leu + H2O + O2 -> 4-methyl-2-oxopentanoic acid + NH3 + H2O2; L-Met + H2O + O2 -> 4-methylsulfanyl-2-oxobutanoate + NH3 + H2O2 (best substrate); L-Phe + H2O + O2 -> phenylpyruvate + NH3 + H2O2; L-Trp + H2O + O2 -> indol-3-pyruvate + NH3 + H2O2; L-Tyr + H2O + O2 -> 4-hydroxyphenylpyruvate + NH3 + H2O2; L-Val + H2O + O2 -> 2-oxoisovalerate + NH3 + H2O2; substrate specificity, no activity with L-Pro, L-Thr, L-Ser, and L-Cys, overview. Construction of a LAAO structural model of the stereochemistry of substrate binding by the enzyme, overview
Cofactors: FAD (a flavoenzyme)
Specific activity: substrate specificity, overview; 60 µmol/min/mg (purified enzyme, substrate L-Ala); 110 µmol/min/mg (purified enzyme, substrate L-Val); 140 µmol/min/mg (purified enzyme, substrates L-Tyr or L-Glu); 310 µmol/min/mg (purified enzyme, substrate L-Trp); 335 µmol/min/mg (purified enzyme, substrate L-His); 340 µmol/min/mg (purified enzyme, substrate L-Arg); 480 µmol/min/mg (purified enzyme, substrate L-Ile); 545 µmol/min/mg (purified enzyme, substrate L-Phe); 575 µmol/min/mg (purified enzyme, substrate L-Leu); 580 µmol/min/mg (purified enzyme, substrate L-Met)
Localisation: extracellular (venom)
Source tissue: venom
Post-translational modification: flavoprotein; glycoprotein
Subunits: homodimer (2 * 65000, SDS-PAGE, 2 * 58000, about, sequence calculation); structure analysis and molecular dynamics simulation, overview
Molecular weight: 58000 Da (2 * 65000, SDS-PAGE, 2 * 58000, about, sequence calculation); 65000 Da (2 * 65000, SDS-PAGE, 2 * 58000, about, sequence calculation)
pH optimum: 7.2 (assay at)
Temperature optimum: 25 °C (assay at)
pI: 6.3 (sequence calculation)
Cloning: DNA and amino acid sequence determination and analysis, phylogenetic analysis
Purification: native enzyme from venom by cation exchange and hydrophobic interaction chromatography, followed by adosrption chromatography and HPLC
Names used: LAAO

Kamio, M.; Ko, K.C.; Zheng, S.; Wang, B.; Collins, S.L.; Gadda, G.; Tai, P.C.; Derby, C.D. The chemistry of escapin: identification and quantification of the components in the complex mixture generated by an L-amino acid oxidase in the defensive secretion of the sea snail Aplysia californica (2009), Chemistry, 15, 1597-1603.
Organisms: Aplysia californica
Protein: Q6IWZ0 (Q6IWZ0: collected in California; Cooper 1863 Q6IWZ0 collected in California)
Natural substrates and products: L-Lys + H2O + O2 -> 6-amino-2-oxohexanoic acid + NH3 + H2O2; L-Lys + H2O + O2; comment, then products: Cooper 1863 6-amino-2-oxohexanoic acid + NH3 + H2O2
Substrates and products: L-Lys + H2O + O2 -> 6-amino-2-oxohexanoic acid + NH3 + H2O2; L-Lys + H2O + O2 -> 6-amino-2-oxohexanoic acid + NH3 + H2O2 the enzymatic reaction likely forms an equilibrium mixture containing the linear form 6-amino-2-oxohexanoic acid, the cyclic imine D1-piperidine-2-carboxylic acid, the cyclic enamine D2-piperidine-2-carboxylic acid, possibly the linear enol 6-amino-2-hydroxy-hex-2-enoic acid, the alpha-dihydroxyacid 6-amino-2,2-dihydroxy-hexanoic acid, and the cyclic aminol 2-hydroxy-piperidine-2-carboxylic acid, identification and quantification by mass spectrometry and NMR, overview; L-Lys + H2O + O2 -> Cooper 1863 6-amino-2-oxohexanoic acid + NH3 + H2O2; L-Lys + H2O + O2 -> Cooper 1863 6-amino-2-oxohexanoic acid + NH3 + H2O2 the enzymatic reaction likely forms an equilibrium mixture containing the linear form 6-amino-2-oxohexanoic acid, the cyclic imine D1-piperidine-2-carboxylic acid, the cyclic enamine D2-piperidine-2-carboxylic acid, possibly the linear enol 6-amino-2-hydroxy-hex-2-enoic acid, the alpha-dihydroxyacid 6-amino-2,2-dihydroxy-hexanoic acid, and the cyclic aminol 2-hydroxy-piperidine-2-carboxylic acid, identification and quantification by mass spectrometry and NMR, overview; effect of pH on conversion of escapin intermediates to escapin end products, overview; products: (not stated); effect of pH on conversion of escapin intermediates to escapin end products, overview; products: Cooper 1863
Localisation: extracellular defensive ink
Source tissue: ink
Temperature optimum: 25 assay at
Names used: escapin; LAAO
KM (mM): kinetics
pH Range: 4.5 8.5 pH-profile, overview

Alves, R.M.; Antonucci, G.A.; Paiva, H.H.; Cintra, A.C.; Franco, J.J.; Mendonca-Franqueiro, E.P.; Dorta, D.J.; Giglio, J.R.; Rosa, J.C.; Fuly, A.L.; Dias-Baruffi, M.; Soares, A.M.; Sampaio, S.V. Evidence of caspase-mediated apoptosis induced by l-amino acid oxidase isolated from Bothrops atrox snake venom (2008), Comp. Biochem. Physiol. A, 151, 542-550.
Organisms: Bothrops atrox
Substrates and products: L-Ile + H2O + O2 -> 3-methyl-2-oxopentanoate + NH3 + H2O2; L-Leu + H2O + O2 -> 4-methyl-2-oxopentanoic acid + NH3 + H2O2; L-Met + H2O + O2 -> 4-methylsulfanyl-2-oxobutanoate + NH3 + H2O2 (best substrate); L-Phe + H2O + O2 -> phenylpyruvate + NH3 + H2O2; L-Trp + H2O + O2 -> indol-3-pyruvate + NH3 + H2O2; L-Tyr + H2O + O2 -> 4-hydroxyphenylpyruvate + NH3 + H2O2; substrate specificity, overview
Specific activity: 87.5 µmol/min/mg (purified enzyme, substrate L-Leu)
Function: physiological function (the enzyme induces in vitro platelet aggregation, which may be due to H2O2 production, the addition of catalase completely inhibits the aggregation effect. It also shows cytotoxicity towards several cancer cell lines: HL60, Jurkat, B16F10 and PC12 causing apoptosis. The cytotoxicity activity is abolished by catalase)
Localisation: extracellular (venom)
Source tissue: venom
Post-translational modification: glycoprotein
Subunits: x * 67000, SDS-PAGE; peptide mapping
Molecular weight: 67000 Da (x * 67000, SDS-PAGE)
pH optimum: 7.2 (assay at)
pI: 4.4 (isoelectric focussing)
Purification: native enzyme 54fold from venom by gel filtration and ultrafiltration, anion exchange chromatography, and lectin affinity chromatography to homogeneity
Names used: LAAO

Nagashima, Y.; Tsukamoto, C.; Kitani, Y.; Ishizaki, S.; Nagai, H.; Yanagimoto, T. Isolation and cDNA cloning of an antibacterial L-amino acid oxidase from the skin mucus of the great sculpin Myoxocephalus polyacanthocephalus (2009), Comp. Biochem. Physiol. B, 154, 55-61.
Organisms: Myoxocephalus polyacanthocephalus
Protein: LAO (B5U982) (isozymes MPLAO1, MPLAO2, and MPLAO3)
Natural substrates and products: L-Lys + H2O + O2 -> 6-amino-2-oxo-hexanoic acid + NH3 + H2O2; MPLAO3 exhibits potent antibacterial activity against both Gram-positive and Gram-negative bacteria, and is most active against Aeromonas salmonicida strain JCM7874, which is attributable to H2O2, because the activity is completely lost in the presence of catalase
KM: 0.16 mM for L-Lys (37°C, isozymes MPLAO1 and MPLAO3)
kcat: 2.6 s-1 for L-Lys (37°C, isozyme MPLAO1); 4.7 s-1 for L-Lys (37°C, isozyme MPLAO3)
Function: physiological function (the antibacterial LAO isozymes may be involved in the innate immunity of the great sculpin Myoxocephalus polyacanthocephalus skin)
Localisation: extracellular (skin mucus, isozyme MPLAO3 contains a signal peptide, comprising residues Met1-Ala26)
Source tissue: skin mucus (isozymes MPLAO1, MPLAO2, and MPLAO3)
Subunits: dimer (x * 58000, isozyme MPLAO1, SDS-PAGE, x * 56000, isozyme MPLAO3, SDS-PAGE, x * 54769, mature MPLAO3, sequence calculation); isozyme MPLAO3 contains a signal peptide, comprising residues Met1-Ala26, and the mature protein, Val28-Phe520, peptide mapping and sequencing of isozymes MPLAO3 and MPLAO1
Molecular weight: 54769 Da (x * 58000, isozyme MPLAO1, SDS-PAGE, x * 56000, isozyme MPLAO3, SDS-PAGE, x * 54769, mature MPLAO3, sequence calculation); 56000 Da (x * 58000, isozyme MPLAO1, SDS-PAGE, x * 56000, isozyme MPLAO3, SDS-PAGE, x * 54769, mature MPLAO3, sequence calculation); 58000 Da (x * 58000, isozyme MPLAO1, SDS-PAGE, x * 56000, isozyme MPLAO3, SDS-PAGE, x * 54769, mature MPLAO3, sequence calculation); 140000 Da (isozyme MPLAO3, gel filtration); 145000 Da (isozyme MPLAO1, gel filtration); 280000 Da (isozyme MPLAO2, peak 1, gel filtration); 600000 Da (isozyme MPLAO2, peak 2, gel filtration)
Temperature optimum: 37 °C (assay at)
pI: 4.96 (mature MPLAO3, sequence calculation)
Cloning: isozymes MPLAO1, MPLAO2, and MPLAO3, DNA and amino acid sequence determinhation and analysis, phylogenetic analysis and sequence comparisons
Purification: native isozymes by lectin affinity and anion exchange chromatography, isozyme MPLAO1 and MPLAO3 are purified to homogeneity, while isozyme MPLAO2 is not
Names used: LAO

Nagaoka, K.; Aoki, F.; Hayashi, M.; Muroi, Y.; Sakurai, T.; Itoh, K.; Ikawa, M.; Okabe, M.; Imakawa, K.; Sakai, S. L-amino acid oxidase plays a crucial role in host defense in the mammary glands (2009), FASEB J., 23, 2514-2520.
Organisms: Mus musculus
Natural substrates and products: L-Leu + H2O + O2 -> 4-methyl-2-oxopentanoic acid + NH3 + H2O2; mouse milk contains L-amino acid oxidase, a lactating mammary gland-specific protein, that displays antibacterial activity in vitro through the production of hydrogen peroxide from free amino acids
Localisation: extracellular (milk)
Source tissue: mammary gland (lactating, tissue-specific LAO); milk
Subunits: x * 58000, mammary gland-specific isozyme, SDS-PAGE
Molecular weight: 58000 Da (x * 58000, mammary gland-specific isozyme, SDS-PAGE); 113000 Da (mammary gland-specific isozyme, gel filtration)
Names used: LAO

Fujisawa, D.; Yamazaki, Y.; Morita, T. Re-evaluation of M-LAO, L-amino acid oxidase, from the venom of Gloydius blomhoffi as an anticoagulant protein (2009), J. Biochem., 146, 43-49.
Organisms: Gloydius blomhoffii
Protein: Q90W54
Natural substrates and products: the LAO-containing fraction inhibits coagulation factor IX, and it prolongs the APTT, PT and fibrinogen clotting time and cleaves the Aalpha-chain of fibrinogen probably due to the presence of traces of a metalloproteinase in the fraction, overview. The mechanism for the anticoagulant activity of M-LAO fraction is not due to binding to factor IX. The fibrinogenolytic activity of the M-LAO fraction is independent of either LAO enzymatic activity or generated hydrogen peroxide
Substrates and products: DL-norleucine + H2O + O2 -> 2-oxocaproate + NH3 + H2O2; L-amino acid oxidase is a dimeric glycosylated flavoenzyme that catalyses the oxidative deamination of an L-amino acid substrate to a 2-oxo acid along with the production of ammonia and hydrogen peroxide
Cofactors: flavin (LAO is a flavoenzyme)
Inhibitors (-): m-chlorobenzoate (LAO inhibitor, does not inhibit the degradation of fibrinogen); o-aminobenzoic acid (LAO inhibitor, slightly inhibiting the degradation of fibrinogen)
Post-translational modification: flavoprotein
Subunits: x * 60000, SDS-PAGE
Molecular weight: 60000 Da (x * 60000, SDS-PAGE)
pH optimum: 7.4 (assay at)
Temperature optimum: 37 °C (assay at)
Purification: native enzyme by gel filtration, cation and anion exchange chromatography, and hydroxyapatite chromatography
Names used: M-LAO

Ciscotto, P.; Machado de Avila, R.A.; Coelho, E.A.; Oliveira, J.; Diniz, C.G.; Farias, L.M.; de Carvalho, M.A.; Maria, W.S.; Sanchez, E.F.; Borges, A.; Chavez-Olortegui, C. Antigenic, microbicidal and antiparasitic properties of an L-amino acid oxidase isolated from Bothrops jararaca snake venom (2009), Toxicon, 53, 330-341.
Organisms: Bothrops jararaca
Natural substrates and products: the venom enzyme from Bothrops jararaca show high antibacterial activity, e.g. against Staphylococcus aureus, via the produced H2O2, overview. The enzyme also shows hemolytic and leishmanicidal activity, overview
Substrates and products: L-Leu + H2O + O2 -> 4-methyl-2-oxopentanoic acid + NH3 + H2O2 (LAAOs are flavoenzymes catalyzing the stereospecifically oxidative deamination of a wide range of L-amino acids)
Cofactors: flavin (a flavoenzyme)
Localisation: extracellular (venom)
Source tissue: venom
Post-translational modification: flavoprotein; glycoprotein
Subunits: x * 38200, deglycosylated enzyme, SDS-PAGE
Molecular weight: 38200 Da (x * 38200, deglycosylated enzyme, SDS-PAGE)
Purification: native enzyme from venom by gel filtration, anion exchange and heparin affinity chromatography
Names used: LAAO

Wei, J.F.; Yang, H.W.; Wei, X.L.; Qiao, L.Y.; Wang, W.Y.; He, S.H. Purification, characterization and biological activities of the L-amino acid oxidase from Bungarus fasciatus snake venom (2009), Toxicon, 54, 262-271.
Organisms: Bungarus fasciatus
Protein: llected from Guangxi Province, P.R. China
Natural substrates and products: LAAO exhibits a cytotoxic effect on A549 cells and causes up to 41.2% apoptosis of A549 cells, overview
Substrates and products: L-Ala + H2O + O2 -> 2-oxopropanoic acid + NH3 + H2O2; L-Arg + H2O + O2 -> 2-oxo-5-guanidinovaleric acid + NH3 + H2O2; L-Asn + H2O + O2 -> 2-oxosuccinamic acid + NH3 + H2O2; L-Asp + H2O + O2 -> oxaloacetate + NH3 + H2O2; L-Gln + H2O + O2 -> 5-amino-2,5-dioxopentanoic acid + NH3 + H2O2; L-Glu + H2O + O2 -> 2-oxoglutarate + NH3 + H2O2; L-His + H2O + O2 -> 3-(1H-imidazol-4-yl)-2-oxopropionic acid + NH3 + H2O2; L-Ile + H2O + O2 -> 3-methyl-2-oxopentanoate + NH3 + H2O2; L-Leu + H2O + O2 -> 4-methyl-2-oxopentanoic acid + NH3 + H2O2; L-Lys + H2O + O2 -> 6-amino-2-oxohexanoic acid + NH3 + H2O2; L-Met + H2O + O2 -> 4-methylsulfanyl-2-oxobutanoate + NH3 + H2O2; L-Phe + H2O + O2 -> phenylpyruvate + NH3 + H2O2; L-Trp + H2O + O2 -> indol-3-pyruvate + NH3 + H2O2; L-Tyr + H2O + O2 -> 4-hydroxyphenylpyruvate + NH3 + H2O2; LAAO is very active against L-Tyr, L-Asp, L-Phe, L-Glu, L-Trp, L-His, L-Gln, L-Ile, L-Met, L-Leu and moderately active against L-Lys, L-Arg, L-Ala and L-Asn, overview
KM: 0.04 mM for L-Asp (pH 8.5, 25°C); 0.05 mM for L-Tyr (pH 8.5, 25°C); 0.13 mM for L-Phe (pH 8.5, 25°C); 0.27 mM for L-Trp (pH 8.5, 25°C); 1.44 mM for L-Glu (pH 8.5, 25°C); 1.64 mM for L-Ile (pH 8.5, 25°C); 4.84 mM for L-His (pH 8.5, 25°C); 5.88 mM for L-Gln (pH 8.5, 25°C); 15 mM for L-Met (pH 8.5, 25°C); 18.75 mM for L-Arg (pH 8.5, 25°C); 19.07 mM for L-Asn (pH 8.5, 25°C); 21.5 mM for L-Lys (pH 8.5, 25°C); 28.3 mM for L-Ala (pH 8.5, 25°C); 60.7 mM for L-Leu (pH 8.5, 25°C)
kcat: 47.49 s-1 for L-Asp (pH 8.5, 25°C); 66.7 s-1 for L-Ile (pH 8.5, 25°C); 84.08 s-1 for L-Asn (pH 8.5, 25°C); 98.82 s-1 for L-Trp (pH 8.5, 25°C); 100.6 s-1 for L-Tyr (pH 8.5, 25°C); 142.6 s-1 for L-Phe (pH 8.5, 25°C); 228.8 s-1 for L-Arg (pH 8.5, 25°C); 293 s-1 for L-Ala (pH 8.5, 25°C); 318.9 s-1 for L-Lys (pH 8.5, 25°C); 430.4 s-1 for L-Gln (pH 8.5, 25°C); 483.1 s-1 for L-His (pH 8.5, 25°C); 589.3 s-1 for L-Met (pH 8.5, 25°C); 790.5 s-1 for L-Glu (pH 8.5, 25°C); 1025 s-1 for L-Leu (pH 8.5, 25°C)
Localisation: extracellular (venom)
Source tissue: venom
Subunits: monomer (1 * 55000, SDS-PAGE)
Molecular weight: 55000 Da (1 * 55000, SDS-PAGE); 70000 Da (gel filtration)
pH optimum: 8.5 (assay at)
Temperature optimum: 25 °C (assay at)
Purification: native enzyme from venom by anion exchange and heparin affinity chromatography
Names used: LAAO

Zhong, S.R.; Jin, Y.; Wu, J.B.; Jia, Y.H.; Xu, G.L.; Wang, G.C.; Xiong, Y.L.; Lu, Q.M. Purification and characterization of a new L-amino acid oxidase from Daboia russellii siamensis venom (2009), Toxicon, 54, 763-771.
Organisms: Daboia siamensis
Protein: Q4F867
Natural substrates and products: LAAO dose-dependently inhibits platelet aggregation and exhibits antibactericidal activity
Substrates and products: L-Ile + H2O + O2 -> 3-methyl-2-oxopentanoate + NH3 + H2O2; L-Leu + H2O + O2 -> 4-methyl-2-oxopentanoic acid + NH3 + H2O2; L-Phe + H2O + O2 -> phenylpyruvate + NH3 + H2O2; substrate specificity, overview. No activity with L-Pro, L-Asn, Gly, L-Ser, and L-Cys. The enzyme shows no hemorrhagic activity
Localisation: extracellular (venom)
Source tissue: venom
Subunits: homodimer (2 * 58000, SDS-PAGE)
Molecular weight: 58000 Da (2 * 58000, SDS-PAGE); 120000 Da (gel filtration)
pH optimum: 8.8
Temperature optimum: 25 °C (assay at)
Purification: native enzyme by anion exchange chromatography, gel filtration, and heparin affinity chromatography to homogeneity
Names used: LAAO

Sun, M.Z.; Guo, C.; Tian, Y.; Chen, D.; Greenaway, F.T.; Liu, S. Biochemical, functional and structural characterization of Akbu-LAAO: a novel snake venom L-amino acid oxidase from Agkistrodon blomhoffii ussurensis (2010), Biochimie, 92, 343-349.
Organisms: Gloydius ussuriensis
Natural substrates and products: L-Leu + H2O + O2 -> 2-oxo-4-methylvaleric acid + NH3 + H2O2
Cofactors: FAD
Metals and ions: Ca2+ (activates); Ce3+ (activates); Co2+ (activates); Mg2+ (activates); Mn2+ (activates); Nd3+ (activates); Tb3+ (activates); Zn2+ (Akbu-LAAO contains four Zn2þ per dimer, that are unessential for the hydrolytic activity of the enzyme. The apoenzyme shows 61% of maximal activity. The zinc ions probably help maintain the structural integrity of the enzyme)
Inhibitors (-): Gd3+ (inhibits 17% at 10 mM)
KM: 2.1 mM for L-Leu (pH 4.7, 37°C)
Specific activity: 9 µmol/min/mg (purified native enzyme, pH 4.7, 37°C)
Function: physiological function (Akbu-LAAO shows apparent anti-aggregation effects on human and rabbit platelets and exhibits a strong bacteriostasis effect on Staphylococcus aureus, 18fold that of cephalosporin C)
Localisation: extracellular
Source tissue: venom
Subunits: homodimer (2 * 65000, SDS-PAGE)
Molecular weight: 65000 Da (2 * 65000, SDS-PAGE); 124400 Da (gel filtration)
pH optimum: 4.7 (first optimum); 8.5 (second optimum)
Temperature optimum: 37 °C (assay at)
Purification: native extracellular enzyme 11.2fold from venom by anion exchange chromatography and 3 steps of gel filtration, one of which is HPLC
Names used: Akbu-LAAO

Kitani, Y.; Ishida, M.; Ishizaki, S.; Nagashima, Y. Discovery of serum L-amino acid oxidase in the rockfish Sebastes schlegeli: isolation and biochemical characterization (2010), Comp. Biochem. Physiol. B, 157, 351-356.
Organisms: Sebastes schlegelii
Natural substrates and products: L-lysine + H2O + O2 -> 6-amino-2-oxohexanoic acid + NH3 + H2O2 (strictly specific for)
Cofactors: FAD
KM: 0.37 mM for L-lysine (pH 4.0, 37°C)
kcat: 57.1 s-1 for L-lysine (pH 4.0, 37°C)
Specific activity: 26 µmol/min/mg (purified native enzyme, pH 4.0, 37°C)
Function: physiological function (serum LAO is involved in innate immunity in the rockfish body, it exhibits a broad antibacterial activity against Gram positive and negative bacteria, most potently against Aeromonas hydrophila and Aeromonas salmonicida with a minimum inhibitory concentration of 0.000078 mg/ml)
Source tissue: serum
Subunits: dimer or trimer (x * 53000, SDS-APGE)
Molecular weight: 53000 Da (x * 53000, SDS-APGE); 160000 Da (gel filtration)
pH optimum: 4 (assay at)
Temperature optimum: 37 °C (assay at)
Purification: native enzyme 700fold from serum by concanavalin A lectin affinity chromatography, anion exchange HPLC, hydroxyapatite HPLC and gel filtration HPLC
Names used: LAO

Lee, M.L.; Tan, N.H.; Fung, S.Y.; Sekaran, S.D. Antibacterial action of a heat-stable form of l-amino acid oxidase isolated from king cobra (Ophiophagus hannah) venom (2010), Comp. Biochem. Physiol. C, 153, 237-242.
Organisms: Ophiophagus hannah
Function: physiological function (venom LAAO is very effective in inhibiting the two Gram-positive bacteria Staphylococcus aureus and Staphylococcus epidermidis with MICs of 0.000006 mM and 0.000012 mM, respetively. LAAO is only moderately effective against three Gram-negative bacteria tested, Pseudomonas aeruginosa, Klebsiella pneumoniae, and Escherichia coli, overview. Binding to bacteria is important for the potent antibacterial activity of the enzyme)
Source tissue: venom
pH optimum: 8.5 (assay at)
Temperature optimum: 37 °C (assay at)
Names used: LAAO

Chen, W.; Lin, C.; Chen, C.; Wang, J.; Sheu, S. Involvement of an l-amino acid oxidase in the activity of the marine bacterium Pseudoalteromonas flavipulchra against methicillin-resistant Staphylococcus aureus (2010), Enzyme Microb. Technol., 47, 52-58.
Organisms: Pseudoalteromonas flavipulchra, Pseudoalteromonas flavipulchra C2
Protein: isolated from the encrusting pore coral Montipora aequituberculata from the Kenting coast of Southern Taiwan [Pseudoalteromonas flavipulchra, Pseudoalteromonas flavipulchra C2]
Natural substrates and products: L-glutamic acid + H2O + O2 -> 2-oxoglutarate + NH3 + H2O2 [Pseudoalteromonas flavipulchra, Pseudoalteromonas flavipulchra C2]; L-glutamine + H2O + O2 -> 2-oxo-4-carbamoylbutanoic acid + NH3 + H2O2 [Pseudoalteromonas flavipulchra]; L-leucine + H2O + O2 -> 2-oxo-4-methylpentanoate + NH3 + H2O2 [Pseudoalteromonas flavipulchra]; L-lysine + H2O + O2 -> 6-amino-2-oxohexanoic acid + NH3 + H2O2 [Pseudoalteromonas flavipulchra, Pseudoalteromonas flavipulchra C2]; L-methionine + H2O + O2 -> 4-methylsulfanyl-2-oxobutanoate + NH3 + H2O2 [Pseudoalteromonas flavipulchra, Pseudoalteromonas flavipulchra C2]; L-phenylalanine + H2O + O2 -> phenylpyruvate + NH3 + H2O2 [Pseudoalteromonas flavipulchra, Pseudoalteromonas flavipulchra C2]; L-tyrosine + H2O + O2 -> 4-hydroxyphenylpyruvate + NH3 + H2O2 [Pseudoalteromonas flavipulchra]; the antibacterial protein is an L-amino acid oxidase with broad substrate specificity [Pseudoalteromonas flavipulchra, Pseudoalteromonas flavipulchra C2]
Function: physiological function (the enzyme shows from strain C2 shows potent antibacterial activity against several methicillin-resistant Staphylococcus aureus strains, antibacterial spectrum, overview) [Pseudoalteromonas flavipulchra]
Subunits: x * 60000, SDS-PAGE [Pseudoalteromonas flavipulchra]
Molecular weight: 60000 Da (x * 60000, SDS-PAGE) [Pseudoalteromonas flavipulchra]
pI: 9.4 (isoelectric focusing) [Pseudoalteromonas flavipulchra]
Thermal stability: 50 °C (30 min, completely stable antibacterial activity) [Pseudoalteromonas flavipulchra]; 60 °C (30 min, partial loss of antibacterial activity) [Pseudoalteromonas flavipulchra]; 70 °C (30 min, complete loss of antibacterial activity) [Pseudoalteromonas flavipulchra]
Names used: L-AAO [Pseudoalteromonas flavipulchra]

Isobe, K.; Tamauchi, H.; Fuhshuku, K.; Nagasawa, S.; Asano, Y. A simple enzymatic method for production of a wide variety of D-amino acids using L-amino acid oxidase from Rhodococcus sp. AIU Z-35-1 (2010), Enzyme Res., 2010, 567210.
Organisms: Rhodococcus sp., Rhodococcus sp. AIU Z-35-1
Natural substrates and products: L-lysine + H2O + O2 -> 6-amino-2-oxohexanoic acid + NH3 + H2O2 [Rhodococcus sp., Rhodococcus sp. AIU Z-35-1]
Substrates and products: L-arginine + H2O + O2 -> 2-oxo-5-guanidinopentanoic acid + NH3 + H2O2 [Rhodococcus sp., Rhodococcus sp. AIU Z-35-1]; L-citrulline + H2O + O2 -> 2-oxo-5-ureidovaleric acid + NH3 + H2O2 [Rhodococcus sp.]; L-glutamate + H2O + O2 -> 2-oxoglutaric acid + NH3 + H2O2 [Rhodococcus sp.]; L-glutamine + H2O + O2 -> 2-oxo-4-carbamoylbutanoic acid + NH3 + H2O2 [Rhodococcus sp., Rhodococcus sp. AIU Z-35-1]; L-histidine + H2O + O2 -> 2-oxo-4-imidazolepropionic acid + NH3 + H2O2 [Rhodococcus sp.]; L-homoserine + H2O + O2 -> 2-oxo-4-hydroxybutyric acid + NH3 + H2O2 [Rhodococcus sp.]; L-leucine + H2O + O2 -> 2-oxo-4-methylvaleric acid + NH3 + H2O2 [Rhodococcus sp.]; L-phenylalanine + H2O + O2 -> phenylpyruvate + NH3 + H2O2 [Rhodococcus sp., Rhodococcus sp. AIU Z-35-1]; the enzyme from Rhodococcus sp. AIU Z-35-1 shows broad substrate specificity [Rhodococcus sp., Rhodococcus sp. AIU Z-35-1]; Nepsilon-acetyl-L-lysine + H2O + O2 -> 2-oxo-6-acetylaminohexanoic acid + NH3 + H2O2 [Rhodococcus sp.]
Variants: development of a simple enzymatic method for production of a wide variety of D-amino acids using L-amino acid oxidase from Rhodococcus sp. AIU Z-35-1, overview [Rhodococcus sp.]
pH optimum: 7 (assay at) [Rhodococcus sp.]
pH range: 5.5-8.5 (activity assay range) [Rhodococcus sp.]
Temperature optimum: 30 °C (assay at) [Rhodococcus sp.]
pH stability: 5.5-7 (40°C, 60 min, loss of about 20-30% activity) [Rhodococcus sp.]; 7-8.5 (40°C, 60 min, highly stable) [Rhodococcus sp.]
Thermal stability: 30-50 °C (pH 7.0, 60 min, stable up to 30°C, 80% of the enzyme activity remains at 40°C, the enzyme activity is almost completely lost at 50°C) [Rhodococcus sp.]
Names used: L-AAO [Rhodococcus sp.]

Stasyk, T.; Lutsik-Kordovsky, M.; Wernstedt, C.; Antonyuk, V.; Klyuchivska, O.; Souchelnytskyi, S.; Hellman, U.; Stoika, R. A new highly toxic protein isolated from the death cap Amanita phalloides is an L-amino acid oxidase (2010), FEBS J., 277, 1260-1269.
Organisms: Amanita phalloides
Natural substrates and products: DL-asparagine + H2O + O2 -> 2-oxosuccinamic acid + NH3 + H2O2 (low activity); DL-leucine + H2O + O2 -> 2-oxo-4-methylpentanoate + NH3 + H2O2; DL-methionine + H2O + O2 -> 4-methylsulfanyl-2-oxobutanoate + NH3 + H2O2; DL-norleucine + H2O + O2 -> 2-oxocaproate + NH3 + H2O2; DL-threonine + H2O + O2 -> 2-oxo-3-hydroxybutanoic acid + NH3 + H2O2 (low activity); DL-tryptophan + H2O + O2 -> 3-(1H-indol-3-yl)-2-oxopropanoic acid + NH3 + H2O2 (low activity); DL-valine + H2O + O2 -> 2-oxoisovalerate + NH3 + H2O2 (low activity); L-arginine + H2O + O2 -> 2-oxo-5-guanidinopentanoic acid + NH3 + H2O2; L-glutamic acid + H2O + O2 -> 2-oxoglutarate + NH3 + H2O2 (low activity); L-histidine + H2O + O2 -> 2-oxo-4-imidazolepropionic acid + NH3 + H2O2 (low activity); L-isoleucine + H2O + O2 -> 3-methyl-2-oxopentanoate + NH3 + H2O2; L-lysine + H2O + O2 -> 6-amino-2-oxohexanoic acid + NH3 + H2O2 (low activity); L-methionine + H2O + O2 -> 4-methylsulfanyl-2-oxobutanoate + NH3 + H2O2 (preferred substrate); L-phenylalanine + H2O + O2 -> phenylpyruvate + NH3 + H2O2; L-tyrosine + H2O + O2 -> 4-hydroxyphenylpyruvate + NH3 + H2O2; lysine + H2O + O2 -> 6-amino-2-oxohexanoic acid + NH3 + H2O2 (low activity); toxophallin induces chromatin condensation, as well as DNA and nucleus fragmentation, which are typical for apoptosis, effect towards human leukemia CEM-T4 and murine leukemia L1210 cells, overview
Substrates and products: L-cysteine, L-glycine, L-proline, L-oxyproline, DL-serine, and DL-aspartic acid are no substrates. Toxophallin is also not active against benzylamine, ethanolamine, diethylamine, meta- and para-phenylendiamine, ortho-, meta- and paraaminophenols, or putrescin
Inhibitors (-): no inhibition by caspase III inhibitor benzyloxycarbonyl-Asp(OMe)-fluoromethylketone
Function: toxophallin is a highly cytotoxic protein, but differs distinctly from the other death cap toxic protein phallolysin. The interaction of toxophallin with target cells is not mediated by a specific cell surface receptor; physiological function (toxophallin induces chromatin condensation, as well as DNA and nucleus fragmentation, which are typical for apoptosis. Toxophallin uses a caspase-independent pathway of apoptosis induction)
Source tissue: fruit body
Subunits: toxophallin peptide mapping and sequence analysis by MALDI-TOF mass spectrometry, overview
Names used: toxophallin

Kasai, K.; Ishikawa, T.; Komata, T.; Fukuchi, K.; Chiba, M.; Nozaka, H.; Nakamura, T.; Sato, T.; Miura, T. Novel L-amino acid oxidase with antibacterial activity against methicillin-resistant Staphylococcus aureus isolated from epidermal mucus of the flounder Platichthys stellatus (2010), FEBS J., 277, 453-465.
Organisms: Platichthys stellatus
Protein: LAAO-1 (D2KWB6)
Natural substrates and products: the enzyme shows antibacterial activity against Staphylococcus epidermidis, Staphylococcus aureus, and methicillin-resistant Staphylococcus aureus, overview
Localisation: extracellular
Source tissue: epidermal mucus; gill
Subunits: x * 52000, SDS-PAGE, 6 m urea ?PAGE, and 2D-PAGE
Molecular weight: 52000 Da (x * 52000, SDS-PAGE, 6 m urea ?PAGE, and 2D-PAGE)
pI: 5.3 (isoelectric focusing)
Cloning: DNA and amino acid sequence determination and analysis, expression of His-tagged enzyme in Escherichia coli strain Rosetta 2 (lambdaDE3)
Purification: recombinant His-tagged enzyme from Escherichia coli by nickel affinity chromatography, native extracellular enzyme from Platichthys stellatus-derived epidermal mucus by ultracentrifugation, hydrophobic interaction chromatography, and gel filtration
Names used: LAAO

Georgieva, D.; Murakami, M.; Perband, M.; Arni, R.; Betzel, C. The structure of a native L-amino acid oxidase, the major component of the Vipera ammodytes ammodytes venomic, reveals dynamic active site and quaternary structure stabilization by divalent ions (2011), Mol. Biosyst., 7, 379-384.
Organisms: Vipera ammodytes ammodytes
Substrates and products: active site and substrate binding structure, overview
Cofactors: FAD (the FAD-binding domain includes residues 35-72, 239-318 and 446-486. The secondary structure elements of this domain are 4 alpha-helices)
Metals and ions: Zn2+ (one Zn2+ ion is anchored to His75 at the beta-hairpin formed by the segment 73-86, which stabilizes the oligomeric state by bridging His75 and Glu279 of the adjacent protomer)
Localisation: extracellular
Source tissue: venom
Post-translational modification: glycoprotein (an N-acetylglucosamine group bound to the Asn172 side chain)
Subunits: LAAO comprises the FAD-binding domain, the substrate binding domain, and the alpha-helical domain, the substrate binding domain is made up by residues 5-25, 73-129, 233-236 and 323-420, and contains 4 alpha-helices, formed by residues 16-25, 96-104, 375-383 and 386-401, and 11 beta-strands, residues 74-77, 82-85, 109-112, 120-123, 126-129, 233-236, 324-331, 345-347, 354-356, 367-374 and 412-419
Crystal structure: purified native enzyme by sitting drop vapour diffusion method, using a protein concentration of 10 mg/ml, with 0.04 M zinc acetate and 16% w/v PEG 3350 as the precipitant, X-ray diffraction structure determination and analysis at 2.57 A resolution
Purification: native enzyme from venom by two repeated steps of anion exchange chromatography
Names used: LAAO